L-leucine degradation IV (reductive Stickland reaction) (MetaCyc pathway; reactions matched in BKMS-react)

1. L-leucine + 2-oxoglutarate = 4-methyl-2-oxopentanoate + L-glutamate
   enzyme: aspartate transaminase (EC 2.6.1.1) [Homo sapiens GOT1L1, GOT1, GOT2; Mus musculus Got1l1, Got1, Got2; Saccharomyces cerevisiae S288C AAT2, AAT1; Escherichia coli K-12 aspC; Arabidopsis thaliana ASP1, ASP2, ASP3, ASP4, ASP5, PAT; Bacillus subtilis subsp. subtilis str. 168 aspB, yhdR]; alanine transaminase (EC 2.6.1.2) [Homo sapiens GPT, GPT2; Mus musculus Gpt, Gpt2; Saccharomyces cerevisiae S288C ALT1; Escherichia coli K-12 alaA, alaC; Arabidopsis thaliana ALAAT1, ALAAT2, GGAT1, GGAT2]; 2-aminoadipate transaminase (EC 2.6.1.39) [Homo sapiens AADAT; Mus musculus Aadat; Saccharomyces cerevisiae S288C ARO8]; branched-chain-amino-acid transaminase (EC 2.6.1.42) [Homo sapiens BCAT1, BCAT2; Mus musculus Bcat1, Bcat2; Saccharomyces cerevisiae S288C BAT1, BAT2; Escherichia coli K-12 ilvE; Arabidopsis thaliana BCAT1, BCAT2, BCAT3, BCAT5, BCAT6; Bacillus subtilis subsp. subtilis str. 168 ilvE, ilvK]; tyrosine transaminase (EC 2.6.1.5) [Homo sapiens TAT; Mus musculus Tat; Arabidopsis thaliana ISS1, TAT]; aromatic-amino-acid transaminase (EC 2.6.1.57) [Saccharomyces cerevisiae S288C ARO8, ARO9; Escherichia coli K-12 tyrB]; leucine transaminase (EC 2.6.1.6); 2-aminohexanoate transaminase (EC 2.6.1.67); methionine transaminase (EC 2.6.1.88) [Escherichia coli K-12 ybdL; Arabidopsis thaliana BCAT3, BCAT4, ISS1]; histidinol-phosphate transaminase (EC 2.6.1.9) [Saccharomyces cerevisiae S288C HIS5; Escherichia coli K-12 hisC; Arabidopsis thaliana HISN6A, HISN6B; Bacillus subtilis subsp. subtilis str. 168 hisC]
   note: natural substrates
   ids: KEGG R01090; MetaCyc BRANCHED-CHAINAMINOTRANSFERLEU-RXN; SABIO-RK 1352; BRENDA BR47691
2. 4-methylpentanoyl-CoA + (R)-2-hydroxy-4-methylpentanoate = 4-methylpentanoate + (R)-2-hydroxy-4-methylpentanoyl-CoA
   enzyme: (R)-2-hydroxy-4-methylpentanoate CoA-transferase (EC 2.8.3.24)
   note: natural substrates
   ids: MetaCyc RXN-16246; BRENDA BR51714
3. 4-methylpentanoyl-CoA + NAD+ = 4-methylpent-2-enoyl-CoA + NADH + H+
   enzyme: trans-2-enoyl-CoA reductase (NAD+) (EC 1.3.1.44)
   note: natural substrates
   ids: MetaCyc RXN-17524
4. 2-oxo-4-methylpentanoate + NADH = (2R)-2-hydroxy-4-methylpentanoate + NAD+
   enzyme: D-2-hydroxyacid dehydrogenase (NADP+) (EC 1.1.1.272); D-lactate dehydrogenase (EC 1.1.1.28) [Escherichia coli K-12 ldhA]; D-2-hydroxyacid dehydrogenase (NAD+) (EC 1.1.1.345)
   note: natural substrates
   ids: MetaCyc RXN-16245; SABIO-RK 12853; BRENDA BS387200_WOP
5. (R)-2-hydroxy-4-methylpentanoyl-CoA = 4-methylpent-2-enoyl-CoA + H2O
   enzyme: (R)-2-hydroxyisocaproyl-CoA dehydratase (EC 4.2.1.157)
   note: natural substrates
   ids: MetaCyc RXN-16247; SABIO-RK 15549; BRENDA BR51460
Gene names in square brackets are Swiss-Prot proteins with that EC number.